Reaction: albendazole,NADPH:oxygen oxidoreductase (sulfoxide-forming)
KEGG reaction R03712

Equation
Albendazole + Oxygen + NADPH + H+ <=> Albendazole S-oxide + NADP+ + H2O

Compounds
  H2O (C00001, H2O)
  NADPH (C00005, C21H30N7O17P3)
  NADP+ (C00006, C21H29N7O17P3)
  Oxygen (C00007, O2)
  H+ (C00080, H)
  Albendazole (C01779, C12H15N3O2S)
  Albendazole S-oxide (C02809, C12H15N3O3S)

Substrate-product pairs
  NADPH / NADP+ (RC00001)
  Albendazole / Albendazole S-oxide (RC00984)

Enzymes
  albendazole monooxygenase (EC 1.14.13.32)

Cross-references
  RHEA: 10799
